hippurate hydrolase
Rhea reaction RHEA:10424

Enzyme classification: EC 3.5.1.32, hippurate hydrolase
Equation: N-benzoylglycine + H2O = benzoate + glycine
Left side:
- N-benzoylglycine [N-benzoylglycinate]: CHEBI:606565; formula C9H8NO3, charge -1; SMILES O=C([O-])CNC(=O)c1ccccc1
- H2O [water]: CHEBI:15377; formula H2O, charge 0; SMILES O
Right side:
- benzoate: CHEBI:16150; formula C7H5O2, charge -1; SMILES O=C([O-])c1ccccc1
- glycine [glycine zwitterion]: CHEBI:57305; formula C2H5NO2, charge 0; SMILES [NH3+]CC(=O)[O-]
Reaction SMILES (left to right): O=C([O-])CNC(=O)C1=CC=CC=C1.[H]O[H]>>O=C([O-])C1=CC=CC=C1.[NH3+]CC(=O)[O-]
Status: approved, chemically balanced.
Gene Ontology function: GO:0047980 hippurate hydrolase activity
Cross-references: MetaCyc HIPPURATE-HYDROLASE-RXN; KEGG R01424

Enzymes curated in Swiss-Prot (1 proteins, 1 organisms):
- Campylobacter jejuni subsp. jejuni serotype O:2 (strain ATCC 700819 / NCTC 11168): hipO, Hippurate hydrolase (P45493; experimental; PMID:7730270)

Literature: PMID:16303789
